Reaction: Phosphatidylserine <-> CO2 + Phosphatidylethanolamine (SABIO-RK)

Bos taurus: phosphatidylserine decarboxylase (EC 4.1.1.65).
  Phosphatidylserine => CO2 + Phosphatidylethanolamine; rate law Michaelis-Menten; pH 7, 37 °C; Vmax 1e-08 ± 3.167e-09 mol s^-1 g^-1, concentration(Phosphatidylserine) 0.0005 to 0.0045 M, Km(Phosphatidylserine) 0.0024 M
Bos taurus: phosphatidylserine decarboxylase (EC 4.1.1.65), PISD (Q58DH2). Source: Characterization of brain phosphatidylserine decarboxylase: localization in the mitochondrial inner membrane (PMID 6859873).
  Phosphatidylserine => Phosphatidylethanolamine + CO2; tissue brain; concentration(Phosphatidylserine) 0.004 M, specific enz. activity 1.333e-09 mol s^-1 g^-1